Porphyrin metabolism

Organism: Homo sapiens
Source: Reactome R-HSA-189445; GO: porphyrin-containing compound metabolic process (GO:0006778)

Parent pathway: Metabolism
Contains the pathways:
- Heme degradation
- Heme biosynthesis

Porphyrins are heterocyclic macrocycles, consisting of four pyrrole subunits (tetrapyrrole) linked by four methine (=CH-) bridges. The extensive conjugated porphyrin macrocycle is chromatic and the name itself, porphyrin, is derived from the Greek word for purple. The aromatic character of porphyrins can be seen by NMR spectroscopy.
Porphyrins readily combine with metals by coordinating them in the central cavity. Iron (heme) and magnesium (chlorophyll) are two well known examples although zinc, copper, nickel and cobalt form other known metal-containing phorphyrins. A porphyrin which has no metal in the cavity is called a free base.
Some iron-containing porphyrins are called hemes (heme-containing proteins or hemoproteins) and these are found extensively in nature ie. hemoglobin. Hemoglobin is quantitatively the most important hemoprotein. The hemoglobin iron is the transfer site of oxygen and carries it in the blood all round the body for cell respiration. Other examples are cytochromes present in mitochondria and endoplasmic reticulum which takes part in electron transfer events, catalase and peroxidase whic protect the body against the oxidant hydrogen peroxide and tryptophan oxygenase which is present in intermediary metabolism. Hemoproteins are synthesized in all mammalian cells and the major sites are erythropoietic tissue and the liver.
The processes by which heme is synthesized, transported, and metabolized are a critical part of human iron metabolism (Severance and Hamze 2009); here the core processes of heme biosynthesis and catabolism have been annotated.

Participating genes (sub-pathways included) (27): ABCC1, ABCC2, ABCG2, ALAD, ALAS1, ALAS2, ALB, BLVRA, BLVRB, COX10, COX15, CPOX, FABP1, FECH, FLVCR1, GSTA1, HMBS, HMOX1, HMOX2, PPOX, SLCO1B1, SLCO1B3, SLCO2B1, UGT1A1, UGT1A4, UROD, UROS
Clostridium perfringens genes: GUSB